Reaction: aclacinomycin T acylhydrolase
KEGG reaction R10545

Equation:
Aclacinomycin T + H2O <=> 15-Demethylaclacinomycin T + Methanol

Compounds:
- H2O (C00001, H2O)
- Methanol (C00132, CH4O)
- Aclacinomycin T (C18634, C30H35NO10)
- 15-Demethylaclacinomycin T (C20689, C29H33NO10)

Substrate-product pairs:
- Aclacinomycin T / 15-Demethylaclacinomycin T (RC00460)
- Methanol / Aclacinomycin T (RC00461)

Pathways:
- Biosynthesis of type II polyketide products (map01057)
- Biosynthesis of secondary metabolites (map01110)

Enzymes:
- aclacinomycin methylesterase (EC 3.1.1.95)

Orthologs:
- aclacinomycin methylesterase (rdmC, K15957)

Cross-references:
- RHEA: 37894
